EIF4EBP2 (eukaryotic translation initiation factor 4E binding protein 2)
Signalling relations curated in SPIKE. Organism: Homo sapiens.

- Upstream: MTOR inhibits (-) EIF4EBP2 by phosphorylation [Altomare 2005, PMID 16288292]
- Downstream: EIF4EBP2 inhibits (-) EIF4E by physical interaction [Dilling 2002, PMID 11847216]
- Interacts with: EIF4E (IP) [PMID 7935836, 15550948, 16189514]